YxeR regulon
Lactococcus lactis subsp. cremoris SK11, RegPrecise 3

Biological process: Antibiotic resistance
Regulator family: TetR
Regulator locus tag: LACR_0688
Regulog: YxeR - Streptococcaceae
Regulator type: Transcription factor
Regulation mode: repressor
Size: 3 genes in 1 operons
Method: comparative genomics reconstruction; positions are relative to the first gene's start codon

Regulated operons:
Operon yxeR-yxeA-yxeB
  Site: TAAATGACATAGTGTCATAAA at -40 (score 6.9)
  yxeR (LACR_0688): Predicted antibiotic resistance transcriptional reguator, TetR family
  yxeA (LACR_0687): Predicted antimicrobial peptide transporter, permease protein
  yxeB (LACR_0686): Predicted antimicrobial peptide transporter, ATP-binding protein
